mmu-miR-410-3p
Mus musculus, miRTarBase

Content: experimentally tested microRNA to target interactions; genes are those of the organism named

Repressed targets with strong evidence (1):
- Hmgb1 (high mobility group box 1): Luciferase reporter assay, Western blotting, qRT-PCR, ELISA, in vivo gain/loss-of-function experiments; PMID 32709223

Weak evidence from HITS-CLIP, PMID 19536157 (1):
- Erc1 (ELKS/RAB6-interacting/CAST family member 1)

Weak evidence from HITS-CLIP, PMID 21258322 (3):
Olr1, Anln, Pfkl

Weak evidence from HITS-CLIP, PMID 23142080 (14):
- Cd69 (CD69 antigen)
- Ceacam1 (CEA cell adhesion molecule 1)
- Etv3 (ets variant 3)
- Ints6 (integrator complex subunit 6)
- L3mbtl4 (L3MBTL4 histone methyl-lysine binding protein)
- Lrig2 (leucine-rich repeats and immunoglobulin-like domains 2)
- Mex3b (mex3 RNA binding family member B)
- Ocrl (OCRL, inositol polyphosphate-5-phosphatase)
- Rnf6 (ring finger protein (C3H2C3 type) 6)
- Slitrk2 (SLIT and NTRK-like family, member 2)
- Sox11 (SRY (sex determining region Y)-box 11)
- Tex12 (testis expressed 12)
- Znrf1 (zinc and ring finger 1)
- Zwint (ZW10 interactor)

Weak evidence from HITS-CLIP, PMID 23597149 (1):
- Nf2 (neurofibromin 2)

Weak evidence from HITS-CLIP, PMID 25083871 (127):
Rccd1, Mpped2, Lrrc71, Tcf21, Nln, Fam151b, Wnt11, Fzd1, Trak2, Rbms3, Atp2b2, Pten, Arhgap11a, Trps1, Fgf16, Slc35a1, Snx27, Slc8a1, Cxxc5, Pm20d2, Gpc6, Nup42, Tfam, Slc72a1, Akna,
Rragb, Plxnc1, Synpr, Hoxa11, Ep300, Nadsyn1, Usp6nl, Hexim1, Zfp644, Map1a, Rnf166, Ndnf, Ttc39b, Osbp, Pkib, Calm1, Dlx3, Sri, Pcsk5, Rufy2, Ttc17, Ppp4r2, Zfp384, Lrrtm2, Zmynd8,
Zc3hav1l, Fsd1l, Rassf5, Smurf2, Eif2s1, Zer1, Etfbkmt, Mllt3, Has2, Tbx4, Igfbp3, Tmem161b, Hopx, Zfp148, Cacnb2, Pcdhb17, Sort1, Prrx1, Ctxn3, Ism1, Larp1, Zbed6, Acbd5, Id2, Pcdh20,
Gm8369, Ntrk3, Lzts3, Cbx3, Syp, Nckap5l, Strbp, Dimt1, Ugt2b35, Grhl3, Pou4f2, Senp3, Jade1, Runx1t1, Tet2, Gpalpp1, Zfand5, Ranbp10, Slc12a8, Ret, Fzd5, Nol7, Ppp6r1, Klf12, Ikzf5,
Lin54, Trpc7, Elavl4, Nck2, Arl15, Plaur, Zfp518b, Plau, Timp3, Tcf7l2, Reep5, Shh, Wnt3, Tead3, Fbxl20, Slc7a11, Nsd3, Folh1, Nfib, Wwtr1, Ccdc90b, Tmem100, Rasal2, Crp, Cops7b,
4921524J17Rik, Crebzf

Weak evidence from qRT-PCR, PMID 35202090 (2):
Slc7a1 Nos2
